RNF125: innate immunity interactions
Curated in InnateDB. Organism: Homo sapiens.

Complex of 4 interactors (physical interaction). ubiquitination reaction, PMID 17460044
Complex of 4 interactors (ubiquitination; RNF125 as enzyme, DDX58 as enzyme target, UBA1 as enzyme, UBE2D1 as enzyme). ubiquitination reaction, PMID 17460044
Complex of 4 interactors (ubiquitination; RNF125 as enzyme, DDX58 as enzyme target, UBA1 as enzyme, UBE2D2 as enzyme). ubiquitination reaction, PMID 17460044
Complex of 4 interactors (ubiquitination; RNF125 as enzyme, IFIH1 as enzyme target). ubiquitination reaction, PMID 17460044
RNF125 physically interacts with DDX58 (physical interaction). coimmunoprecipitation, T cell, T-lymphocyte cell line, PMID 17460044; anti tag coimmunoprecipitation, kidney cell line, PMID 17460044
RNF125 physically interacts with IFIH1 (physical interaction). anti tag coimmunoprecipitation, kidney cell line, PMID 17460044
RNF125 physically interacts with MAVS (physical interaction). anti tag coimmunoprecipitation, kidney cell line, PMID 17460044
RNF125 physically interacts with UBE2D1 (physical interaction). two hybrid, PMID 17990982; two hybrid, PMID 19549727; enzymatic study, PMID 21571784
RNF125 physically interacts with UBE2L6 (physical interaction). two hybrid, PMID 17460044; anti tag coimmunoprecipitation, kidney cell line, PMID 17460044; two hybrid, PMID 19549727